Organism: Triticum aestivum (Wheat)

Sub-pathway: phosphocholine from phosphoethanolamine
Step 1 of 1: Phosphoethanolamine N-methyltransferase 1, gene PEAMT1, UniProt Q8VYX1, EC 2.1.1.103
  phosphoethanolamine + S-adenosyl-L-methionine => N-methylethanolamine phosphate + S-adenosyl-L-homocysteine + H(+) [RHEA:20365] PMID:12011366, PMID:19762471
  N-methylethanolamine phosphate + S-adenosyl-L-methionine => N,N-dimethylethanolamine phosphate + S-adenosyl-L-homocysteine + H(+) [RHEA:25321] PMID:12011366, PMID:19762471
  N,N-dimethylethanolamine phosphate + S-adenosyl-L-methionine => phosphocholine + S-adenosyl-L-homocysteine + H(+) [RHEA:25325] PMID:12011366, PMID:19762471
  Regulation: Inhibited by phosphatidic acid.
  Evidence for the pathway: curator inference
Step 1 of 1: Phosphoethanolamine N-methyltransferase, gene PEAMT2, UniProt C8YTM5, EC 2.1.1.103
  phosphoethanolamine + S-adenosyl-L-methionine => N-methylethanolamine phosphate + S-adenosyl-L-homocysteine + H(+) [RHEA:20365] PMID:19762471
  N-methylethanolamine phosphate + S-adenosyl-L-methionine => N,N-dimethylethanolamine phosphate + S-adenosyl-L-homocysteine + H(+) [RHEA:25321] PMID:19762471
  N,N-dimethylethanolamine phosphate + S-adenosyl-L-methionine => phosphocholine + S-adenosyl-L-homocysteine + H(+) [RHEA:25325] PMID:19762471
  Regulation: Inhibited by phosphatidic acid.
  Evidence for the pathway: curator inference

Pathway: phosphatidylcholine biosynthesis (phospholipid metabolism) in Triticum aestivum (Wheat).
